Organism: Aspergillus avenaceus

Member: Non-reducing polyketide synthase aveA, gene aveA, UniProt A0A5N6TQS7, EC 2.3.1.-
  D-alanyl-[D-alanyl-carrier protein] + 3 malonyl-CoA + 2 H(+) => (8R)-2,4-dihydroxy-8-methyl isoindolinone + holo-[D-alanyl-carrier protein] + 3 CO2 + 3 CoA + H2O [RHEA:85755] PMID:40387549
  Cofactors: pantetheine 4'-phosphate
  Evidence for the pathway: experimental (PMID:40387549)
Member: ATP-grasp enzyme aveB, gene aveB, UniProt A0A5N6TQK6, EC 6.3.2.-
  O-chloroisoindolinone-L-homoserine + L-leucine + ATP => isoindolamide A + ADP + phosphate + H(+) [RHEA:85807] PMID:40387549
  O-isoindolinone-L-homoserine + L-leucine + ATP => L-leucyl-(O-isoindolinone)-L-homoserine + ADP + phosphate + H(+) [RHEA:85783] PMID:40387549
  Cofactors: Mg(2+), Mn(2+)
  Function: ATP-grasp enzyme; part of the ave gene cluster that mediates the biosynthesis of the dipeptide L-Leu-L-Cl-Isd also called isoindolamide A (PubMed:40387549). Within the pathway, aveB catalyzes the last step and acts as an amide-bond-forming enzyme that activates the carboxylate of L-Leu for condensation with the amino group in L-Cl-Isd to give the dipeptide L-Leu-L-Cl-Isd also called isoindolamide A. AveB can also activate L-Leu for condensation with L-Isd to give the dipeptide L-Leu-L-Isd (PubMed:40387549). The alanine racemase aveF first catalyzes the interconversion between L-alanine and D-alanine. D-alanine is then activated by the NRPS aveC that transfers it to the PKS aveA to produce R-dihydroxymethyl isoindolinone. The flavin-dependent halogenase aveE catalyzes C-6 chlorination of R-dihydroxymethyl isoindolinone. AveG then catalyzes the gamma-replacement of acetate in O-acetyl-L-homoserine (OAH) with C-6 chlorinated R-dihydroxymethyl isoindolinone to generate the amino acid chloro-O-isoindolinone-L-homoserine (L-Cl-Isd). Finally the ATP-grasp enzyme aveB acts as an amide-bond-forming enzyme that activates the carboxylate of L-Leu for condensation with the amino group in L-Cl-Isd to give the dipeptide L-Leu-L-Cl-Isd also called isoindolamide A (PubMed:40387549).
  Evidence for the pathway: experimental (PMID:40387549)
Member: Nonribosomal peptide synthetase aveC, gene aveC, UniProt A0A5N6TQN5, EC 6.2.1.54
  holo-[D-alanyl-carrier protein] + D-alanine + ATP => D-alanyl-[D-alanyl-carrier protein] + AMP + diphosphate [RHEA:55132] PMID:40387549
  Cofactors: pantetheine 4'-phosphate
  Function: Nonribosomal peptide synthetase; part of the ave gene cluster that mediates the biosynthesis of the dipeptide L-Leu-L-Cl-Isd also called isoindolamide A (PubMed:40387549). Within the pathway, aveC is a monomodular NRPS with an inactive condensation domain which activates D-alanine and transfers it to the starter-unit:ACP transacylase (SAT) domain of PKSs aveA (PubMed:40387549). The alanine racemase aveF first catalyzes the interconversion between L-alanine and D-alanine. D-alanine is then activated by the NRPS aveC that transfers it to the PKS aveA to produce R-dihydroxymethyl isoindolinone. The flavin-dependent halogenase aveE catalyzes C-6 chlorination of R-dihydroxymethyl isoindolinone. AveG then catalyzes the gamma-replacement of acetate in O-acetyl-L-homoserine (OAH) with C-6 chlorinated R-dihydroxymethyl isoindolinone to generate the amino acid chloro-O-isoindolinone-L-homoserine (L-Cl-Isd). Finally the ATP-grasp enzyme aveB acts as an amide-bond-forming enzyme that activates the carboxylate of L-Leu for condensation with the amino group in L-Cl-Isd to give the dipeptide L-Leu-L-Cl-Isd also called isoindolamide A (PubMed:40387549).
  Evidence for the pathway: experimental (PMID:40387549)
Member: Flavin-dependent halogenase aveE, gene aveE, UniProt A0A5N6TQL1, EC 1.14.14.-
  (8R)-2,4-dihydroxy-8-methyl isoindolinone + FADH2 + chloride + O2 => (8R)-6-chloro-2,4-dihydroxy-8-methyl isoindolinone + FAD + 2 H2O + H(+) [RHEA:85759] PMID:40387549
  Function: Flavin-dependent halogenase; part of the ave gene cluster that mediates the biosynthesis of the dipeptide L-Leu-L-Cl-Isd also called isoindolamide A (PubMed:40387549). Within the pathway, aveE is responsible for the chlorination at C-6 of R-dihydroxymethyl isoindolinone to generate the amino acid chloro-O-isoindolinone-L-homoserine (L-Cl-Isd). It is possible that it can also chlorinate L-Leu-L-Isd to produce L-Leu-L-Cl-Isd (isoindolamide A) (PubMed:40387549). The alanine racemase aveF first catalyzes the interconversion between L-alanine and D-alanine. D-alanine is then activated by the NRPS aveC that transfers it to the PKS aveA to produce R-dihydroxymethyl isoindolinone. The flavin-dependent halogenase aveE catalyzes C-6 chlorination of R-dihydroxymethyl isoindolinone. AveG then catalyzes the gamma-replacement of acetate in O-acetyl-L-homoserine (OAH) with C-6 chlorinated R-dihydroxymethyl isoindolinone to generate the amino acid chloro-O-isoindolinone-L-homoserine (L-Cl-Isd). Finally the ATP-grasp enzyme aveB acts as an amide-bond-forming enzyme that activates the carboxylate of L-Leu for condensation with the amino group in L-Cl-Isd to give the dipeptide L-Leu-L-Cl-Isd also called isoindolamide A (PubMed:40387549).
  Evidence for the pathway: experimental (PMID:40387549)
Member: Alanine racemase aveF, gene aveF, UniProt A0A5N6TQK8, EC 5.1.1.1
  L-alanine => D-alanine [RHEA:20249] PMID:40387549
  Cofactors: pyridoxal 5'-phosphate
  Function: Alanine racemase; part of the ave gene cluster that mediates the biosynthesis of the dipeptide L-Leu-L-Cl-Isd also called isoindolamide A (PubMed:40387549). The alanine racemase aveF catalyzes the first step of the pathway via interconversion between L-alanine and D-alanine (PubMed:40387549). D-alanine is then activated by the NRPS aveC that transfers it to the PKS aveA to produce R-dihydroxymethyl isoindolinone. The flavin-dependent halogenase aveE catalyzes C-6 chlorination of R-dihydroxymethyl isoindolinone. AveG then catalyzes the gamma-replacement of acetate in O-acetyl-L-homoserine (OAH) with C-6 chlorinated R-dihydroxymethyl isoindolinone to generate the amino acid chloro-O-isoindolinone-L-homoserine (L-Cl-Isd). Finally the ATP-grasp enzyme aveB acts as an amide-bond-forming enzyme that activates the carboxylate of L-Leu for condensation with the amino group in L-Cl-Isd to give the dipeptide L-Leu-L-Cl-Isd also called isoindolamide A (PubMed:40387549).
  Evidence for the pathway: experimental (PMID:40387549)
Member: Cystathionine gamma-synthase-like protein aveG, gene aveG, UniProt A0A5N6TR74, EC 2.5.1.-
  (8R)-6-chloro-2,4-dihydroxy-8-methyl isoindolinone + O-acetyl-L-homoserine => O-chloroisoindolinone-L-homoserine + acetate [RHEA:85763] PMID:40387549
  Cofactors: pyridoxal 5'-phosphate
  Function: Cystathionine gamma-synthase-like protein; part of the ave gene cluster that mediates the biosynthesis of the dipeptide L-Leu-L-Cl-Isd also called isoindolamide A (PubMed:40387549). Within the pathway, aveG catalyzes the gamma-replacement of acetate in O-acetyl-L-homoserine (OAH) with C-6 chlorinated R-dihydroxymethyl isoindolinone to generate the amino acid chloro-O-isoindolinone-L-homoserine (L-Cl-Isd) (PubMed:40387549). The alanine racemase aveF first catalyzes the interconversion between L-alanine and D-alanine. D-alanine is then activated by the NRPS aveC that transfers it to the PKS aveA to produce R-dihydroxymethyl isoindolinone. The flavin-dependent halogenase aveE catalyzes C-6 chlorination of R-dihydroxymethyl isoindolinone. AveG then catalyzes the gamma-replacement of acetate in O-acetyl-L-homoserine (OAH) with C-6 chlorinated R-dihydroxymethyl isoindolinone to generate the amino acid chloro-O-isoindolinone-L-homoserine (L-Cl-Isd). Finally the ATP-grasp enzyme aveB acts as an amide-bond-forming enzyme that activates the carboxylate of L-Leu for condensation with the amino group in L-Cl-Isd to give the dipeptide L-Leu-L-Cl-Isd also called isoindolamide A (PubMed:40387549).
  Evidence for the pathway: experimental (PMID:40387549)

Pathway: Secondary metabolite biosynthesis in Aspergillus avenaceus.
